# MRN double-strand break repair complex
Organism: Homo sapiens
Complex Portal accession: CPX-4442
Also called: MRX complex; RAD50-MRE11-NBN complex; Mre11 complex; Rad50-Rad32-Nbs1 complex; Rad50 complex; M/R/N complex; RMX complex
Assembly: Heterohexamer

Endo- and exonuclease complex that plays a central role in double-strand break (DSB) repair, DNA recombination, maintenance of telomere integrity and meiosis. It possesses single-strand endonuclease activity and double-strand-specific 3'-5' exonuclease activity, which are provided by MRE11.The complex may also be required for DNA damage signaling via activation of the ATM kinase (Q13315). In telomeres the MRN complex may modulate t-loop formation. MRN complex is part of the BRCA1-C complex (CPX-4441). MRE11, RAD50 and NBS1 are known tumor suppressors. Loss of function of any of these proteins results in genome instability. Defective MRN function has been linked to many types of cancer. Hypomorphic mutations in any of the human genes for MRN result in cancer predisposing genome-instability syndromes: mutations in the MRE11 and NBS1 genes cause ataxia telangiectasia-like disorder (ATLD) and Nijmegen breakage syndrome (NBS), respectively.

Properties: MRN complex has a distinct architecture consisting of a large globular domain, from which two 40 to 50 nm arms protruded. The core of the MRN complex is composed by two RAD50 and two MRE11 subunits. Within each RAD50 subunit the N-terminal Walker A and the C-terminal Walker B nucleotide binding motifs stably associate with one another to form a bipartite ATP-binding cassette (ABC)-type ATPase domain that preferentially binds and partially unwinds two broken dsDNA termini. The two RAD50 subunits, tethering the broken dsDNA ends bind through the coordination of a unique zinc ion forming the 2xRAD50 homodimer. Formation of the stable 2xMRE11:2xRAD50 core complex is achieved by each unit of the MRE11 dimer binding a RAD50 molecule at the intersection of its globular and coiled-coil domains. Formation of the 2xMRE11:2xRAD50 core ensure the two broken dsDNA termini to remain in close proximity. Each MRE11 subunit contacts a NBN molecule.

Gene Ontology: ATP binding (GO:0005524); magnesium ion binding (GO:0000287); DNA double-strand break processing (GO:0000729); ATPase activity (GO:0016887); 3'-5'-exodeoxyribonuclease activity (GO:0008296); Mre11 complex (GO:0030870); chromosomal region (GO:0098687); endodeoxyribonuclease activity (GO:0004520)

Components:
manganese(2+) (CHEBI:29035), 4 copies
zinc(2+) (CHEBI:29105), 1 copy
NBN (Nibrin, UniProt O60934), 2 copies
MRE11 (Double-strand break repair protein MRE11, UniProt P49959), 2 copies
RAD50 (DNA repair protein RAD50, UniProt Q92878), 2 copies

Ligands: Magnesium(2+) (CHEBI:18420)
Disease: Ataxia-telangiectasia-like disorder [MONDO:0011457]: an autosomal recessive condition caused by mutation(s) in the MRE11A gene, encoding double-strand break repair protein MRE11. It is characterized by progressive cerebellar degeneration resulting in ataxia and oculomotor apraxia.; Nijmegen breakage syndrome [MONDO:0009623]: a rare genetic disease presenting at birth with microcephaly, dysmorphic facial features, becoming more noticeable with age, growth delay, and later-onset complications such as malignancies and infections.; Cancer [MONDO:0004992]: a tumor composed of atypical neoplastic, often pleomorphic cells that invade other tissues. Malignant neoplasms often metastasize to distant anatomic sites and may recur after excision. The most common malignant neoplasms are carcinomas (adenocarcinomas or squamous cell carcinomas), Hodgkin and non-Hodgkin lymphomas, leukemias, melanomas, and sarcomas.
EC: 3.1, 3.6
Rhea reactions: RHEA:13065
Reactome: R-HSA-3785763, R-HSA-5682022, R-HSA-5687467, R-HSA-75164, R-HSA-5682166, R-HSA-5687502, R-HSA-5687646, R-HSA-5687666, R-HSA-5682175, R-HSA-5685986, R-HSA-5684116, R-HSA-5686620
PDB structures: 5gox, 3t1i
Evidence: physical interaction evidence used in manual assertion (ECO:0000353); intact:EBI-11581689
References: PMID 18522810, PMID 26512707, PMID 29709199, PMID 12949583, PMID 22078559, PMID 28867292, PMID 31147924